Reaction: 2-Amino-4-hydroxy-6-hydroxymethyl-7,8-dihydropteridine diphosphate + 4-Aminobenzoate <-> Diphosphate + Dihydropteroate (SABIO-RK)

Escherichia coli: dihydropteroate synthase (EC 2.5.1.15), folP (P0AC13). Source: Purification and partial characterization of 7,8-dihydro-6-hydroxymethylpterin-pyrophosphokinase and 7,8-dihydropteroate synthase from Escherichia coli MC4100 (PMID 1657875).
  4-Aminobenzoate + 2-Amino-4-hydroxy-6-hydroxymethyl-7,8-dihydropteridine diphosphate => Diphosphate + Dihydropteroate; 37 °C; Km(4-Aminobenzoate) 5e-07 ± 1e-07 M, Km(2-Amino-4-hydroxy-6-hydroxymethyl-7,8-dihydropteridine diphosphate) 1.9e-06 ± 2e-07 M
Mycobacterium leprae: dihydropteroate synthase (EC 2.5.1.15), folP1 (P0C0X1). Source: Cloning and expression of Mycobacterium tuberculosis and Mycobacterium leprae dihydropteroate synthase in Escherichia coli (PMID 10542185).
  2-Amino-4-hydroxy-6-hydroxymethyl-7,8-dihydropteridine diphosphate + 4-Aminobenzoate => Dihydropteroate + Diphosphate; rate law Michaelis-Menten; recombinant; pH 8.3, 37 °C; concentration(4-Aminobenzoate) 2e-07 to 5e-06 M, Km(4-Aminobenzoate) 6e-07 ± 1e-07 M, concentration(unknown compound) 8.333e-14 mol/s, concentration(2-Amino-4-hydroxy-6-hydroxymethyl-7,8-dihydropteridine diphosphate) 1e-05 M, kcat 0.1767 ± 0.0006667 s^-1
  4-Aminobenzoate + 2-Amino-4-hydroxy-6-hydroxymethyl-7,8-dihydropteridine diphosphate => Diphosphate + Dihydropteroate; rate law Michaelis-Menten; recombinant; pH 8.3, 37 °C; concentration(unknown compound) 8.333e-14 mol/s, kcat 0.1767 ± 0.0006667 s^-1, concentration(2-Amino-4-hydroxy-6-hydroxymethyl-7,8-dihydropteridine diphosphate) 5e-07 to 8e-06 M, concentration(4-Aminobenzoate) 5e-07 M, Km(2-Amino-4-hydroxy-6-hydroxymethyl-7,8-dihydropteridine diphosphate) 1.2e-06 ± 3e-07 M
  4-Aminobenzoate + 2-Amino-4-hydroxy-6-hydroxymethyl-7,8-dihydropteridine diphosphate => Dihydropteroate + Diphosphate; inhibited by Dapsone; rate law Inhibition; recombinant; pH 8.3, 37 °C; Ki(Dapsone) 1.1e-08 ± 1e-09 M
  2-Amino-4-hydroxy-6-hydroxymethyl-7,8-dihydropteridine diphosphate + 4-Aminobenzoate => Diphosphate + Dihydropteroate; inhibited by Sulfamethoxazole; rate law Inhibition; recombinant; pH 8.3, 37 °C; Ki(Sulfamethoxazole) 3e-08 ± 5e-09 M
  2-Amino-4-hydroxy-6-hydroxymethyl-7,8-dihydropteridine diphosphate + 4-Aminobenzoate => Diphosphate + Dihydropteroate; inhibited by Sulfamethoxypyridazine; rate law Inhibition; recombinant; pH 8.3, 37 °C; Ki(Sulfamethoxypyridazine) 2.5e-08 ± 2e-09 M
  2-Amino-4-hydroxy-6-hydroxymethyl-7,8-dihydropteridine diphosphate + 4-Aminobenzoate => Dihydropteroate + Diphosphate; inhibited by Aminosalicylate sodium anhydrous; rate law Inhibition; recombinant; pH 8.3, 37 °C; Ki(Aminosalicylate sodium anhydrous) 1.321e-06 ± 1.12e-07 M
Mycobacterium tuberculosis: dihydropteroate synthase (EC 2.5.1.15), folP1 (P9WND1). Source: Cloning and expression of Mycobacterium tuberculosis and Mycobacterium leprae dihydropteroate synthase in Escherichia coli (PMID 10542185).
  2-Amino-4-hydroxy-6-hydroxymethyl-7,8-dihydropteridine diphosphate + 4-Aminobenzoate => Dihydropteroate + Diphosphate; rate law Michaelis-Menten; recombinant; pH 8.3, 37 °C; concentration(unknown compound) 8.333e-14 mol/s, concentration(2-Amino-4-hydroxy-6-hydroxymethyl-7,8-dihydropteridine diphosphate) 5e-07 to 8e-06 M, kcat 0.5833 ± 0.05 s^-1, Km(2-Amino-4-hydroxy-6-hydroxymethyl-7,8-dihydropteridine diphosphate) 1.03e-06 ± 7e-08 M, concentration(4-Aminobenzoate) 5e-07 M
  4-Aminobenzoate + 2-Amino-4-hydroxy-6-hydroxymethyl-7,8-dihydropteridine diphosphate => Diphosphate + Dihydropteroate; rate law Michaelis-Menten; recombinant; pH 8.3, 37 °C; Km(4-Aminobenzoate) 3.7e-07 ± 8e-08 M, kcat 0.5833 ± 0.05 s^-1, concentration(4-Aminobenzoate) 2e-07 to 5e-06 M, concentration(unknown compound) 8.333e-14 mol/s, concentration(2-Amino-4-hydroxy-6-hydroxymethyl-7,8-dihydropteridine diphosphate) 1e-05 M
  4-Aminobenzoate + 2-Amino-4-hydroxy-6-hydroxymethyl-7,8-dihydropteridine diphosphate => Diphosphate + Dihydropteroate; inhibited by Aminosalicylate sodium anhydrous; rate law Inhibition; recombinant; pH 8.3, 37 °C; Ki(Aminosalicylate sodium anhydrous) 1.176e-06 ± 5.8e-08 M
  2-Amino-4-hydroxy-6-hydroxymethyl-7,8-dihydropteridine diphosphate + 4-Aminobenzoate => Diphosphate + Dihydropteroate; inhibited by Dapsone; rate law Inhibition; recombinant; pH 8.3, 37 °C; Ki(Dapsone) 1.3e-08 ± 1e-09 M
  2-Amino-4-hydroxy-6-hydroxymethyl-7,8-dihydropteridine diphosphate + 4-Aminobenzoate => Dihydropteroate + Diphosphate; inhibited by Sulfamethoxazole; rate law Inhibition; recombinant; pH 8.3, 37 °C; Ki(Sulfamethoxazole) 2.8e-08 ± 1e-09 M
  4-Aminobenzoate + 2-Amino-4-hydroxy-6-hydroxymethyl-7,8-dihydropteridine diphosphate => Dihydropteroate + Diphosphate; inhibited by Sulfamethoxypyridazine; rate law Inhibition; recombinant; pH 8.3, 37 °C; Ki(Sulfamethoxypyridazine) 3.1e-08 ± 2e-09 M
Pisum sativum: dihydropteroate synthase (EC 2.5.1.15).
  4-Aminobenzoate + 2-Amino-4-hydroxy-6-hydroxymethyl-7,8-dihydropteridine diphosphate => Diphosphate + Dihydropteroate; rate law Michaelis-Menten; pH 8, 30 °C; Vmax 5.556e-06 ± 1.111e-06 mol s^-1 g^-1, concentration(4-Aminobenzoate) 0 to 3.3e-05 M, Km(4-Aminobenzoate) 1e-06 ± 5e-07 M
  4-Aminobenzoate + 2-Amino-4-hydroxy-6-hydroxymethyl-7,8-dihydropteridine diphosphate => Dihydropteroate + Diphosphate; rate law Competitive inhibition; recombinant; pH 8, 30 °C; concentration(4-Aminobenzoate) 3.3e-05 M, concentration(2-Amino-4-hydroxy-6-hydroxymethyl-7,8-dihydropteridine diphosphate) 0.0001 M, Ki(5,6,7,8-Tetrahydropteroylpentaglutamate) 4.5e-05 ± 5e-06 M
Pisum sativum: dihydropteroate synthase (EC 2.5.1.15), MitHPPK/DHPS (O04862). Source: Folate synthesis in higher-plant mitochondria: coupling between the dihydropterin pyrophosphokinase and the dihydropteroate synthase activities (PMID 11931659).
  4-Aminobenzoate + 2-Amino-4-hydroxy-6-hydroxymethyl-7,8-dihydropteridine diphosphate => Diphosphate + Dihydropteroate; tissue leaf; rate law Michaelis-Menten; pH 8, 30 °C; Km(2-Amino-4-hydroxy-6-hydroxymethyl-7,8-dihydropteridine diphosphate) 8e-06 ± 4e-06 M, concentration(4-Aminobenzoate) 3.3e-05 M, Vmax 5.556e-06 ± 1.111e-06 mol s^-1 g^-1
  2-Amino-4-hydroxy-6-hydroxymethyl-7,8-dihydropteridine diphosphate + 4-Aminobenzoate => Diphosphate + Dihydropteroate; tissue leaf; rate law Michaelis-Menten; recombinant; pH 8, 30 °C; Vmax 4.444e-06 ± 1.111e-06 mol s^-1 g^-1, concentration(4-Aminobenzoate) 3.3e-05 M, Km(2-Amino-4-hydroxy-6-hydroxymethyl-7,8-dihydropteridine diphosphate) 1e-05 ± 5e-06 M
  2-Amino-4-hydroxy-6-hydroxymethyl-7,8-dihydropteridine diphosphate + 4-Aminobenzoate => Dihydropteroate + Diphosphate; tissue leaf; rate law Michaelis-Menten; recombinant; pH 8, 30 °C; Vmax 4.444e-06 ± 1.111e-06 mol s^-1 g^-1, Km(4-Aminobenzoate) 2.5e-06 ± 1e-06 M, concentration(4-Aminobenzoate) 0 to 3.3e-05 M
  2-Amino-4-hydroxy-6-hydroxymethyl-7,8-dihydropteridine diphosphate + 4-Aminobenzoate => Diphosphate + Dihydropteroate; tissue leaf; rate law Competitive product inhibition; recombinant; pH 8, 30 °C; concentration(2-Amino-4-hydroxy-6-hydroxymethyl-7,8-dihydropteridine diphosphate) 0.0001 M, concentration(4-Aminobenzoate) 3.3e-05 M, Ki(Dihydropteroate) 8e-06 ± 3e-06 M
  2-Amino-4-hydroxy-6-hydroxymethyl-7,8-dihydropteridine diphosphate + 4-Aminobenzoate => Diphosphate + Dihydropteroate; tissue leaf; inhibited by Dihydrofolate; rate law Competitive inhibition; recombinant; pH 8, 30 °C; concentration(2-Amino-4-hydroxy-6-hydroxymethyl-7,8-dihydropteridine diphosphate) 0.0001 M, Ki(Dihydrofolate) 1.2e-05 ± 3e-06 M, concentration(4-Aminobenzoate) 3.3e-05 M
  4-Aminobenzoate + 2-Amino-4-hydroxy-6-hydroxymethyl-7,8-dihydropteridine diphosphate => Dihydropteroate + Diphosphate; tissue leaf; inhibited by 5,6,7,8-Tetrahydrofolate; rate law Competitive inhibition; recombinant; pH 8, 30 °C; concentration(2-Amino-4-hydroxy-6-hydroxymethyl-7,8-dihydropteridine diphosphate) 0.0001 M, concentration(4-Aminobenzoate) 3.3e-05 M, Ki(5,6,7,8-Tetrahydrofolate) 1.2e-05 ± 3e-06 M
  2-Amino-4-hydroxy-6-hydroxymethyl-7,8-dihydropteridine diphosphate + 4-Aminobenzoate => Dihydropteroate + Diphosphate; tissue leaf; inhibited by 7,8-Dihydropteroylpentaglutamate; rate law Competitive inhibition; recombinant; pH 8, 30 °C; Ki(7,8-Dihydropteroylpentaglutamate) 4e-05 ± 5e-06 M, concentration(4-Aminobenzoate) 3.3e-05 M, concentration(2-Amino-4-hydroxy-6-hydroxymethyl-7,8-dihydropteridine diphosphate) 0.0001 M
Staphylococcus aureus: dihydropteroate synthase (EC 2.5.1.15).
  4-Aminobenzoate + 2-Amino-4-hydroxy-6-hydroxymethyl-7,8-dihydropteridine diphosphate => Dihydropteroate + Diphosphate; rate law Random ordered; recombinant; Kd(4-Aminobenzoate) 9e-06 ± 1e-07 M, concentration(2-Amino-4-hydroxy-6-hydroxymethyl-7,8-dihydropteridine diphosphate) 1e-06 to 0.0003 M, Km(4-Aminobenzoate) 5.4e-06 ± 3e-08 M, Kd(4-Aminobenzoate) 1.8 ± 0.02 M, Vmax 0.2 ± 0.02 s^-1, Km(2-Amino-4-hydroxy-6-hydroxymethyl-7,8-dihydropteridine diphosphate) 9.3e-06 ± 2e-08 M, concentration(4-Aminobenzoate) 1e-07 to 0.0001 M, Vmax 0.011 ± 0.003 s^-1
Streptococcus pneumoniae: dihydropteroate synthase (EC 2.5.1.15), sulA (P05382). Source: Dihydrofolate and dihydropteroate synthesis by partially purified enzynes from wild-type and sulfonamide-resistant pneumonococcus (PMID 4391688).
  2-Amino-4-hydroxy-6-hydroxymethyl-7,8-dihydropteridine diphosphate + 4-Aminobenzoate => Diphosphate + Dihydropteroate; rate law Michaelis-Menten; pH 8, 37 °C; concentration(unknown compound) 0.0004 to 0.004 mg/ml, Km(4-Aminobenzoate) 1.5e-06 to 5e-06 M, concentration(2-Amino-4-hydroxy-6-hydroxymethyl-7,8-dihydropteridine diphosphate) 0.2 M, concentration(4-Aminobenzoate) 0.012 M
  2-Amino-4-hydroxy-6-hydroxymethyl-7,8-dihydropteridine diphosphate + 4-Aminobenzoate => Diphosphate + Dihydropteroate
  4-Aminobenzoate + 2-Amino-4-hydroxy-6-hydroxymethyl-7,8-dihydropteridine diphosphate => Diphosphate + Dihydropteroate
  4-Aminobenzoate + 2-Amino-4-hydroxy-6-hydroxymethyl-7,8-dihydropteridine diphosphate => Dihydropteroate + Diphosphate; inhibited by Sulfanilamide; rate law Inhibition; pH 8, 37 °C; concentration(2-Amino-4-hydroxy-6-hydroxymethyl-7,8-dihydropteridine diphosphate) 0.2 M, concentration(4-Aminobenzoate) 0.012 M, concentration(unknown compound) 0.0004 to 0.004 mg/ml, Ki(Sulfanilamide) 2e-08 M
  4-Aminobenzoate + 2-Amino-4-hydroxy-6-hydroxymethyl-7,8-dihydropteridine diphosphate => Dihydropteroate + Diphosphate; inhibited by Sulfanilamide
  2-Amino-4-hydroxy-6-hydroxymethyl-7,8-dihydropteridine diphosphate + 4-Aminobenzoate => Diphosphate + Dihydropteroate; inhibited by Sulfanilamide
Streptococcus pyogenes: dihydropteroate synthase (EC 2.5.1.15), folP (P0C0G0). Source: Sulfonamide resistance in Streptococcus pyogenes is associated with differences in the amino acid sequence of its chromosomal dihydropteroate synthase (PMID 9593127).
  2-Amino-4-hydroxy-6-hydroxymethyl-7,8-dihydropteridine diphosphate + 4-Aminobenzoate => Diphosphate + Dihydropteroate; rate law Michaelis-Menten; recombinant; pH 8.4, 30 °C; Km(4-Aminobenzoate) 2.5e-06 M
  2-Amino-4-hydroxy-6-hydroxymethyl-7,8-dihydropteridine diphosphate + 4-Aminobenzoate => Dihydropteroate + Diphosphate; inhibited by Sulfathiazole; rate law Inhibition; recombinant; pH 8.4, 30 °C; Ki(Sulfathiazole) 2.74e-05 M
Streptococcus pyogenes: dihydropteroate synthase (EC 2.5.1.15), folP (P0C0G1). Source: Sulfonamide resistance in Streptococcus pyogenes is associated with differences in the amino acid sequence of its chromosomal dihydropteroate synthase (PMID 9593127).
  4-Aminobenzoate + 2-Amino-4-hydroxy-6-hydroxymethyl-7,8-dihydropteridine diphosphate => Dihydropteroate + Diphosphate; rate law Michaelis-Menten; recombinant; pH 8.4, 30 °C; Km(4-Aminobenzoate) 7e-07 M
  4-Aminobenzoate + 2-Amino-4-hydroxy-6-hydroxymethyl-7,8-dihydropteridine diphosphate => Dihydropteroate + Diphosphate; inhibited by Sulfathiazole; rate law Inhibition; recombinant; pH 8.4, 30 °C; Ki(Sulfathiazole) 2e-07 M